Pathway: 1,6-anhydro-N-acetylmuramate degradation
Organism: Gamma-proteobacterium EBAC31A08

Class: Amino-sugar metabolism

Member: Anhydro-N-acetylmuramic acid kinase, gene anmK, UniProt Q9F7Q9, EC 2.7.1.170
  1,6-anhydro-N-acetyl-beta-muramate + ATP + H2O = N-acetyl-D-muramate 6-phosphate + ADP + H(+) [RHEA:24952]
  Evidence for the pathway: by sequence model
